Caption: Bidirectional lines of communication between the microbiota, gut, and brain primarily involve neural, endocrine, and immune pathways. When gut microbes are out of balance, a wide range of microbial products including metabolites, neurotransmitters, and cytokines, including 5-HT, SCAF, and GABA, enter the brain through the bloodstream. The unidirectional and bidirectional movement of metabolites in the gut and brain or distal organs in direct press constitutes a co-metabolic interaction.Source: Created with figdraw.com
Paper: Therapeutic potential of fecal microbiota transplantation in colorectal cancer based on gut microbiota regulation: from pathogenesis to efficacy. Chen Gu, et al. Therap Adv Gastroenterol. 2025;18(NA). PMC11915259, F4
Pathway figure: Bidirectional lines of communication between the microbiota, gut, and brain primarily involve neural, endocrine, and immune pathways
